Cellulose (part 10 of 17)
Mus musculus, Comparative Toxicogenomics Database, MeSH D002482

- [perfluorooctane sulfonic acid co-treated with Cellulose] results in increased expression of MYH14 mRNA (PMID 36331819)
- [perfluorooctane sulfonic acid co-treated with Cellulose] results in decreased expression of MYLK mRNA (PMID 36331819)
- [perfluorooctane sulfonic acid co-treated with Cellulose] results in increased expression of MYO15B mRNA (PMID 36331819)
- [perfluorooctane sulfonic acid co-treated with Cellulose] results in decreased expression of MYO1B mRNA (PMID 36331819)
- [perfluorooctane sulfonic acid co-treated with Cellulose] results in decreased expression of MYO1E mRNA (PMID 36331819)
- [perfluorooctane sulfonic acid co-treated with Cellulose] results in increased expression of MYO5B mRNA (PMID 36331819)
- [perfluorooctane sulfonic acid co-treated with Cellulose] results in decreased expression of MYO6 mRNA (PMID 36331819)
- [perfluorooctane sulfonic acid co-treated with Cellulose] results in decreased expression of MYRF mRNA (PMID 36331819)
- [perfluorooctane sulfonic acid co-treated with Cellulose] results in decreased expression of N4BP2 mRNA (PMID 36331819)
- [perfluorooctane sulfonic acid co-treated with Cellulose] results in increased expression of NAA38 mRNA (PMID 36331819)
- [perfluorooctane sulfonic acid co-treated with Cellulose] results in decreased expression of NAA60 mRNA (PMID 36331819)
- [perfluorooctane sulfonic acid co-treated with Cellulose] results in decreased expression of NAB1 mRNA (PMID 36331819)
- [perfluorooctane sulfonic acid co-treated with Cellulose] results in decreased expression of NAB2 mRNA (PMID 36331819)
- [perfluorooctane sulfonic acid co-treated with Cellulose] results in increased expression of NABP1 mRNA (PMID 36331819)
- [perfluorooctane sulfonic acid co-treated with Cellulose] results in increased expression of NACAD mRNA (PMID 36331819)
- [perfluorooctane sulfonic acid co-treated with Cellulose] results in decreased expression of NACC2 mRNA (PMID 36331819)
- [perfluorooctane sulfonic acid co-treated with Cellulose] results in increased expression of NADK mRNA (PMID 36331819)
- [perfluorooctane sulfonic acid co-treated with Cellulose] results in increased expression of NADSYN1 mRNA (PMID 36331819)
- [perfluorooctane sulfonic acid co-treated with Cellulose] results in increased expression of NAGK mRNA (PMID 36331819)
- [perfluorooctane sulfonic acid co-treated with Cellulose] results in increased expression of NAPA mRNA (PMID 36331819)
- [perfluorooctane sulfonic acid co-treated with Cellulose] results in increased expression of NAPEPLD mRNA (PMID 36331819)
- [perfluorooctane sulfonic acid co-treated with Cellulose] results in decreased expression of NAPRT mRNA (PMID 36331819)
- [perfluorooctane sulfonic acid co-treated with Cellulose] results in decreased expression of NARF mRNA (PMID 36331819)
- [perfluorooctane sulfonic acid co-treated with Cellulose] results in decreased expression of NARFL mRNA (PMID 36331819)
- [perfluorooctane sulfonic acid co-treated with Cellulose] results in decreased expression of NAT8 mRNA (PMID 36331819)
- [perfluorooctane sulfonic acid co-treated with Cellulose] results in decreased expression of NAT8F1 mRNA (PMID 36331819)
- [perfluorooctane sulfonic acid co-treated with Cellulose] results in decreased expression of NAT8F2 mRNA (PMID 36331819)
- [perfluorooctane sulfonic acid co-treated with Cellulose] results in increased expression of NAT8F4 mRNA (PMID 36331819)
- [perfluorooctane sulfonic acid co-treated with Cellulose] results in decreased expression of NAT8F7 mRNA (PMID 36331819)
- [perfluorooctane sulfonic acid co-treated with Cellulose] results in increased expression of NAT8L mRNA (PMID 36331819)
- [perfluorooctane sulfonic acid co-treated with Cellulose] results in decreased expression of NAV2 mRNA (PMID 36331819)
- [perfluorooctane sulfonic acid co-treated with Cellulose] results in increased expression of NBDY mRNA (PMID 36331819)
- [perfluorooctane sulfonic acid co-treated with Cellulose] results in decreased expression of NBR1 mRNA (PMID 36331819)
- [perfluorooctane sulfonic acid co-treated with Cellulose] results in increased expression of NCAPH mRNA (PMID 36331819)
- [perfluorooctane sulfonic acid co-treated with Cellulose] results in decreased expression of NCBP3 mRNA (PMID 36331819)
- [perfluorooctane sulfonic acid co-treated with Cellulose] results in increased expression of NCF2 mRNA (PMID 36331819)
- [perfluorooctane sulfonic acid co-treated with Cellulose] results in increased expression of NCKIPSD mRNA (PMID 36331819)
- [perfluorooctane sulfonic acid co-treated with Cellulose] results in increased expression of NCL mRNA (PMID 36331819)
- [perfluorooctane sulfonic acid co-treated with Cellulose] results in decreased expression of NCMAP mRNA (PMID 36331819)
- [perfluorooctane sulfonic acid co-treated with Cellulose] results in decreased expression of NCOA5 mRNA (PMID 36331819)
- [perfluorooctane sulfonic acid co-treated with Cellulose] results in decreased expression of NCOR1 mRNA (PMID 36331819)
- [perfluorooctane sulfonic acid co-treated with Cellulose] results in decreased expression of NCOR2 mRNA (PMID 36331819)
- [perfluorooctane sulfonic acid co-treated with Cellulose] results in increased expression of NDC80 mRNA (PMID 36331819)
- [perfluorooctane sulfonic acid co-treated with Cellulose] results in increased expression of NDRG1 mRNA (PMID 36331819)
- [perfluorooctane sulfonic acid co-treated with Cellulose] results in decreased expression of NDRG2 mRNA (PMID 36331819)
- [perfluorooctane sulfonic acid co-treated with Cellulose] results in decreased expression of NDST1 mRNA (PMID 36331819)
- [perfluorooctane sulfonic acid co-treated with Cellulose] results in decreased expression of NDST2 mRNA (PMID 36331819)
- [perfluorooctane sulfonic acid co-treated with Cellulose] results in increased expression of NDUFA10 mRNA (PMID 36331819)
- [perfluorooctane sulfonic acid co-treated with Cellulose] results in increased expression of NDUFA12 mRNA (PMID 36331819)
- [perfluorooctane sulfonic acid co-treated with Cellulose] results in increased expression of NDUFA7 mRNA (PMID 36331819)
- [perfluorooctane sulfonic acid co-treated with Cellulose] results in increased expression of NDUFAB1 mRNA (PMID 36331819)
- [perfluorooctane sulfonic acid co-treated with Cellulose] results in increased expression of NDUFAF6 mRNA (PMID 36331819)
- [perfluorooctane sulfonic acid co-treated with Cellulose] results in increased expression of NDUFAF7 mRNA (PMID 36331819)
- [perfluorooctane sulfonic acid co-treated with Cellulose] results in increased expression of NDUFC2 mRNA (PMID 36331819)
- [perfluorooctane sulfonic acid co-treated with Cellulose] results in decreased expression of NEB mRNA (PMID 36331819)
- [perfluorooctane sulfonic acid co-treated with Cellulose] results in increased expression of NEBL mRNA (PMID 36331819)
- [perfluorooctane sulfonic acid co-treated with Cellulose] results in decreased expression of NECAB1 mRNA (PMID 36331819)
- [perfluorooctane sulfonic acid co-treated with Cellulose] results in decreased expression of NECAP1 mRNA (PMID 36331819)
- [perfluorooctane sulfonic acid co-treated with Cellulose] results in decreased expression of NECTIN2 mRNA (PMID 36331819)
- [perfluorooctane sulfonic acid co-treated with Cellulose] results in decreased expression of NEDD4L mRNA (PMID 36331819)
- [perfluorooctane sulfonic acid co-treated with Cellulose] results in increased expression of NEDD9 mRNA (PMID 36331819)
- [perfluorooctane sulfonic acid co-treated with Cellulose] results in increased expression of NEK2 mRNA (PMID 36331819)
- [perfluorooctane sulfonic acid co-treated with Cellulose] results in increased expression of NEK6 mRNA (PMID 36331819)
- [perfluorooctane sulfonic acid co-treated with Cellulose] results in decreased expression of NEK9 mRNA (PMID 36331819)
- [perfluorooctane sulfonic acid co-treated with Cellulose] results in decreased expression of NELFCD mRNA (PMID 36331819)
- [perfluorooctane sulfonic acid co-treated with Cellulose] results in increased expression of NELFE mRNA (PMID 36331819)
- [perfluorooctane sulfonic acid co-treated with Cellulose] results in decreased expression of NEMP1 mRNA (PMID 36331819)
- [perfluorooctane sulfonic acid co-treated with Cellulose] results in increased expression of NENF mRNA (PMID 36331819)
- [perfluorooctane sulfonic acid co-treated with Cellulose] results in increased expression of NEXN mRNA (PMID 36331819)
- [perfluorooctane sulfonic acid co-treated with Cellulose] results in decreased expression of NFASC mRNA (PMID 36331819)
- [perfluorooctane sulfonic acid co-treated with Cellulose] results in decreased expression of NFATC1 mRNA (PMID 36331819)
- [perfluorooctane sulfonic acid co-treated with Cellulose] results in decreased expression of NFATC3 mRNA (PMID 36331819)
- [perfluorooctane sulfonic acid co-treated with Cellulose] results in increased expression of NFE2L2 mRNA (PMID 36331819)
- [perfluorooctane sulfonic acid co-treated with Cellulose] results in decreased expression of NFIC mRNA (PMID 36331819)
- [perfluorooctane sulfonic acid co-treated with Cellulose] results in decreased expression of NFIL3 mRNA (PMID 36331819)
- [perfluorooctane sulfonic acid co-treated with Cellulose] results in decreased expression of NFIX mRNA (PMID 36331819)
- [perfluorooctane sulfonic acid co-treated with Cellulose] results in increased expression of NFKB2 mRNA (PMID 36331819)
- [perfluorooctane sulfonic acid co-treated with Cellulose] results in increased expression of NFU1 mRNA (PMID 36331819)
- [perfluorooctane sulfonic acid co-treated with Cellulose] results in decreased expression of NFXL1 mRNA (PMID 36331819)
- [perfluorooctane sulfonic acid co-treated with Cellulose] results in increased expression of NHERF1 mRNA (PMID 36331819)
- [perfluorooctane sulfonic acid co-treated with Cellulose] results in increased expression of NHP2 mRNA (PMID 36331819)
- [perfluorooctane sulfonic acid co-treated with Cellulose] results in decreased expression of NHSL2 mRNA (PMID 36331819)
- [perfluorooctane sulfonic acid co-treated with Cellulose] results in increased expression of NID1 mRNA (PMID 36331819)
- [perfluorooctane sulfonic acid co-treated with Cellulose] results in decreased expression of NID2 mRNA (PMID 36331819)
- [perfluorooctane sulfonic acid co-treated with Cellulose] results in increased expression of NIFK mRNA (PMID 36331819)
- [perfluorooctane sulfonic acid co-treated with Cellulose] results in increased expression of NINL mRNA (PMID 36331819)
- [perfluorooctane sulfonic acid co-treated with Cellulose] results in increased expression of NIP7 mRNA (PMID 36331819)
- [perfluorooctane sulfonic acid co-treated with Cellulose] results in increased expression of NIPA1 mRNA (PMID 36331819)
- [perfluorooctane sulfonic acid co-treated with Cellulose] results in increased expression of NIT1 mRNA (PMID 36331819)
- [perfluorooctane sulfonic acid co-treated with Cellulose] results in decreased expression of NKAP mRNA (PMID 36331819)
- [perfluorooctane sulfonic acid co-treated with Cellulose] results in increased expression of NLN mRNA (PMID 36331819)
- [perfluorooctane sulfonic acid co-treated with Cellulose] results in decreased expression of NLRP12 mRNA (PMID 36331819)
- [perfluorooctane sulfonic acid co-treated with Cellulose] results in increased expression of NLRX1 mRNA (PMID 36331819)
- [perfluorooctane sulfonic acid co-treated with Cellulose] results in increased expression of NME1 mRNA (PMID 36331819)
- [perfluorooctane sulfonic acid co-treated with Cellulose] results in increased expression of NME4 mRNA (PMID 36331819)
- [perfluorooctane sulfonic acid co-treated with Cellulose] results in increased expression of NME6 mRNA (PMID 36331819)
- [perfluorooctane sulfonic acid co-treated with Cellulose] results in decreased expression of NME7 mRNA (PMID 36331819)
- [perfluorooctane sulfonic acid co-treated with Cellulose] results in decreased expression of NMI mRNA (PMID 36331819)
- [perfluorooctane sulfonic acid co-treated with Cellulose] results in increased expression of NMNAT1 mRNA (PMID 36331819)
- [perfluorooctane sulfonic acid co-treated with Cellulose] results in increased expression of NMRAL1 mRNA (PMID 36331819)
- [perfluorooctane sulfonic acid co-treated with Cellulose] results in increased expression of NMRK1 mRNA (PMID 36331819)
- [perfluorooctane sulfonic acid co-treated with Cellulose] results in increased expression of NMT1 mRNA (PMID 36331819)
- [perfluorooctane sulfonic acid co-treated with Cellulose] results in increased expression of NMT2 mRNA (PMID 36331819)
- [perfluorooctane sulfonic acid co-treated with Cellulose] results in decreased expression of NNMT mRNA (PMID 36331819)
- [perfluorooctane sulfonic acid co-treated with Cellulose] results in increased expression of NOA1 mRNA (PMID 36331819)
- [perfluorooctane sulfonic acid co-treated with Cellulose] results in increased expression of NOB1 mRNA (PMID 36331819)
- [perfluorooctane sulfonic acid co-treated with Cellulose] results in increased expression of NOL12 mRNA (PMID 36331819)
- [perfluorooctane sulfonic acid co-treated with Cellulose] results in increased expression of NOL3 mRNA (PMID 36331819)
- [perfluorooctane sulfonic acid co-treated with Cellulose] results in decreased expression of NOL4L mRNA (PMID 36331819)
- [perfluorooctane sulfonic acid co-treated with Cellulose] results in increased expression of NOL8 mRNA (PMID 36331819)
- [perfluorooctane sulfonic acid co-treated with Cellulose] results in increased expression of NOP16 mRNA (PMID 36331819)
- [perfluorooctane sulfonic acid co-treated with Cellulose] results in increased expression of NOP56 mRNA (PMID 36331819)
- [perfluorooctane sulfonic acid co-treated with Cellulose] results in increased expression of NOP58 mRNA (PMID 36331819)
- [perfluorooctane sulfonic acid co-treated with Cellulose] results in increased expression of NOSIP mRNA (PMID 36331819)
- [perfluorooctane sulfonic acid co-treated with Cellulose] results in increased expression of NOSTRIN mRNA (PMID 36331819)
- [perfluorooctane sulfonic acid co-treated with Cellulose] results in increased expression of NPB mRNA (PMID 36331819)
- [perfluorooctane sulfonic acid co-treated with Cellulose] results in increased expression of NPDC1 mRNA (PMID 36331819)
- [perfluorooctane sulfonic acid co-treated with Cellulose] results in increased expression of NPEPL1 mRNA (PMID 36331819)
- [perfluorooctane sulfonic acid co-treated with Cellulose] results in decreased expression of NPLOC4 mRNA (PMID 36331819)
- [perfluorooctane sulfonic acid co-treated with Cellulose] results in increased expression of NPM1 mRNA (PMID 36331819)
- [perfluorooctane sulfonic acid co-treated with Cellulose] results in decreased expression of NPR2 mRNA (PMID 36331819)
- [perfluorooctane sulfonic acid co-treated with Cellulose] results in increased expression of NPTN mRNA (PMID 36331819)
- [perfluorooctane sulfonic acid co-treated with Cellulose] results in increased expression of NQO1 mRNA (PMID 36331819)
- [perfluorooctane sulfonic acid co-treated with Cellulose] results in increased expression of NQO2 mRNA (PMID 36331819)
- [perfluorooctane sulfonic acid co-treated with Cellulose] results in decreased expression of NR1H2 mRNA (PMID 36331819)
- [perfluorooctane sulfonic acid co-treated with Cellulose] results in decreased expression of NR1H3 mRNA (PMID 36331819)
- [perfluorooctane sulfonic acid co-treated with Cellulose] results in increased expression of NR2C1 mRNA (PMID 36331819)
- [perfluorooctane sulfonic acid co-treated with Cellulose] results in decreased expression of NR2C2 mRNA (PMID 36331819)
- [perfluorooctane sulfonic acid co-treated with Cellulose] results in decreased expression of NR2F6 mRNA (PMID 36331819)
- [perfluorooctane sulfonic acid co-treated with Cellulose] results in decreased expression of NR3C1 mRNA (PMID 36331819)
- [perfluorooctane sulfonic acid co-treated with Cellulose] results in decreased expression of NR5A2 mRNA (PMID 36331819)
- [perfluorooctane sulfonic acid co-treated with Cellulose] results in decreased expression of NRBF2 mRNA (PMID 36331819)
- [perfluorooctane sulfonic acid co-treated with Cellulose] results in decreased expression of NRBP1 mRNA (PMID 36331819)
- [perfluorooctane sulfonic acid co-treated with Cellulose] results in decreased expression of NRBP2 mRNA (PMID 36331819)
- [perfluorooctane sulfonic acid co-treated with Cellulose] results in decreased expression of NREP mRNA (PMID 36331819)
- [perfluorooctane sulfonic acid co-treated with Cellulose] results in increased expression of NRG1 mRNA (PMID 36331819)
- [perfluorooctane sulfonic acid co-treated with Cellulose] results in increased expression of NRG4 mRNA (PMID 36331819)
- [perfluorooctane sulfonic acid co-treated with Cellulose] results in decreased expression of NRP1 mRNA (PMID 36331819)
- [perfluorooctane sulfonic acid co-treated with Cellulose] results in decreased expression of NSD3 mRNA (PMID 36331819)
- [perfluorooctane sulfonic acid co-treated with Cellulose] results in increased expression of NSFL1C mRNA (PMID 36331819)
- [perfluorooctane sulfonic acid co-treated with Cellulose] results in increased expression of NSMCE1 mRNA (PMID 36331819)
- [perfluorooctane sulfonic acid co-treated with Cellulose] results in decreased expression of NSMF mRNA (PMID 36331819)
- [perfluorooctane sulfonic acid co-treated with Cellulose] results in increased expression of NT5C3B mRNA (PMID 36331819)
- [perfluorooctane sulfonic acid co-treated with Cellulose] results in increased expression of NT5E mRNA (PMID 36331819)
- [perfluorooctane sulfonic acid co-treated with Cellulose] results in increased expression of NTMT1 mRNA (PMID 36331819)
- [perfluorooctane sulfonic acid co-treated with Cellulose] results in decreased expression of NTN1 mRNA (PMID 36331819)
- [perfluorooctane sulfonic acid co-treated with Cellulose] results in increased expression of NTN4 mRNA (PMID 36331819)
- [perfluorooctane sulfonic acid co-treated with Cellulose] results in increased expression of NTPCR mRNA (PMID 36331819)
- [perfluorooctane sulfonic acid co-treated with Cellulose] results in decreased expression of NUAK2 mRNA (PMID 36331819)
- [perfluorooctane sulfonic acid co-treated with Cellulose] results in increased expression of NUDCD2 mRNA (PMID 36331819)
- [perfluorooctane sulfonic acid co-treated with Cellulose] results in increased expression of NUDT14 mRNA (PMID 36331819)
- [perfluorooctane sulfonic acid co-treated with Cellulose] results in increased expression of NUDT19 mRNA (PMID 36331819)
- [perfluorooctane sulfonic acid co-treated with Cellulose] results in increased expression of NUDT2 mRNA (PMID 36331819)
- [perfluorooctane sulfonic acid co-treated with Cellulose] results in increased expression of NUDT4 mRNA (PMID 36331819)
- [perfluorooctane sulfonic acid co-treated with Cellulose] results in increased expression of NUDT5 mRNA (PMID 36331819)
- [perfluorooctane sulfonic acid co-treated with Cellulose] results in decreased expression of NUDT7 mRNA (PMID 36331819)
- [perfluorooctane sulfonic acid co-treated with Cellulose] results in increased expression of NUFIP1 mRNA (PMID 36331819)
- [perfluorooctane sulfonic acid co-treated with Cellulose] results in decreased expression of NUMA1 mRNA (PMID 36331819)
- [perfluorooctane sulfonic acid co-treated with Cellulose] results in increased expression of NUP43 mRNA (PMID 36331819)
- [perfluorooctane sulfonic acid co-treated with Cellulose] results in increased expression of NUP93 mRNA (PMID 36331819)
- [perfluorooctane sulfonic acid co-treated with Cellulose] results in increased expression of NUPR1 mRNA (PMID 36331819)
- [perfluorooctane sulfonic acid co-treated with Cellulose] results in increased expression of NUSAP1 mRNA (PMID 36331819)
- [perfluorooctane sulfonic acid co-treated with Cellulose] results in increased expression of NUTF2 mRNA (PMID 36331819)
- [perfluorooctane sulfonic acid co-treated with Cellulose] results in decreased expression of NXPE2 mRNA (PMID 36331819)
- [perfluorooctane sulfonic acid co-treated with Cellulose] results in decreased expression of OAF mRNA (PMID 36331819)
- [perfluorooctane sulfonic acid co-treated with Cellulose] results in decreased expression of OAZ1 mRNA (PMID 36331819)
- [perfluorooctane sulfonic acid co-treated with Cellulose] results in decreased expression of OAZ1-PS mRNA (PMID 36331819)
- [perfluorooctane sulfonic acid co-treated with Cellulose] results in decreased expression of OBP2A mRNA (PMID 36331819)
- [perfluorooctane sulfonic acid co-treated with Cellulose] results in decreased expression of OCSTAMP mRNA (PMID 36331819)
- [perfluorooctane sulfonic acid co-treated with Cellulose] results in increased expression of ODF2L mRNA (PMID 36331819)
- [perfluorooctane sulfonic acid co-treated with Cellulose] results in increased expression of ODR4 mRNA (PMID 36331819)
- [perfluorooctane sulfonic acid co-treated with Cellulose] results in increased expression of OFD1 mRNA (PMID 36331819)
- [perfluorooctane sulfonic acid co-treated with Cellulose] results in decreased expression of OGFR mRNA (PMID 36331819)
- [perfluorooctane sulfonic acid co-treated with Cellulose] results in decreased expression of OGT mRNA (PMID 36331819)
- [perfluorooctane sulfonic acid co-treated with Cellulose] results in increased expression of OIP5 mRNA (PMID 36331819)
- [perfluorooctane sulfonic acid co-treated with Cellulose] results in increased expression of OLFM2 mRNA (PMID 36331819)
- [perfluorooctane sulfonic acid co-treated with Cellulose] results in decreased expression of OLIG1 mRNA (PMID 36331819)
- [perfluorooctane sulfonic acid co-treated with Cellulose] results in decreased expression of OMD mRNA (PMID 36331819)
- [perfluorooctane sulfonic acid co-treated with Cellulose] results in decreased expression of ONECUT1 mRNA (PMID 36331819)
- [perfluorooctane sulfonic acid co-treated with Cellulose] results in decreased expression of ONECUT2 mRNA (PMID 36331819)
- [perfluorooctane sulfonic acid co-treated with Cellulose] results in decreased expression of OPA1 mRNA (PMID 36331819)
- [perfluorooctane sulfonic acid co-treated with Cellulose] results in increased expression of OPTC mRNA (PMID 36331819)
- [perfluorooctane sulfonic acid co-treated with Cellulose] results in decreased expression of OPTN mRNA (PMID 36331819)
- [perfluorooctane sulfonic acid co-treated with Cellulose] results in decreased expression of OR5M3B mRNA (PMID 36331819)
- [perfluorooctane sulfonic acid co-treated with Cellulose] results in decreased expression of OR5M9 mRNA (PMID 36331819)
- [perfluorooctane sulfonic acid co-treated with Cellulose] results in increased expression of ORC2 mRNA (PMID 36331819)
- [perfluorooctane sulfonic acid co-treated with Cellulose] results in increased expression of ORM2 mRNA (PMID 36331819)
- [perfluorooctane sulfonic acid co-treated with Cellulose] results in increased expression of ORM3 mRNA (PMID 36331819)
- [perfluorooctane sulfonic acid co-treated with Cellulose] results in decreased expression of ORMDL2 mRNA (PMID 36331819)
- [perfluorooctane sulfonic acid co-treated with Cellulose] results in decreased expression of OS9 mRNA (PMID 36331819)
- [perfluorooctane sulfonic acid co-treated with Cellulose] results in increased expression of OSBP2 mRNA (PMID 36331819)
- [perfluorooctane sulfonic acid co-treated with Cellulose] results in decreased expression of OSBPL1A mRNA (PMID 36331819)
- [perfluorooctane sulfonic acid co-treated with Cellulose] results in increased expression of OSBPL3 mRNA (PMID 36331819)
- [perfluorooctane sulfonic acid co-treated with Cellulose] results in decreased expression of OSBPL8 mRNA (PMID 36331819)
- [perfluorooctane sulfonic acid co-treated with Cellulose] results in increased expression of OSGEP mRNA (PMID 36331819)
- [perfluorooctane sulfonic acid co-treated with Cellulose] results in decreased expression of OSGIN1 mRNA (PMID 36331819)
- [perfluorooctane sulfonic acid co-treated with Cellulose] results in increased expression of OST4 mRNA (PMID 36331819)
- [perfluorooctane sulfonic acid co-treated with Cellulose] results in increased expression of OSTF1 mRNA (PMID 36331819)
- [perfluorooctane sulfonic acid co-treated with Cellulose] results in decreased expression of OTUD7B mRNA (PMID 36331819)
- [perfluorooctane sulfonic acid co-treated with Cellulose] results in decreased expression of OXR1 mRNA (PMID 36331819)
- [perfluorooctane sulfonic acid co-treated with Cellulose] results in increased expression of P2RX4 mRNA (PMID 36331819)
- [perfluorooctane sulfonic acid co-treated with Cellulose] results in increased expression of P2RY13 mRNA (PMID 36331819)
- [perfluorooctane sulfonic acid co-treated with Cellulose] results in increased expression of P2RY14 mRNA (PMID 36331819)
- [perfluorooctane sulfonic acid co-treated with Cellulose] results in decreased expression of P2RY4 mRNA (PMID 36331819)
- [perfluorooctane sulfonic acid co-treated with Cellulose] results in increased expression of P4HA2 mRNA (PMID 36331819)
- [perfluorooctane sulfonic acid co-treated with Cellulose] results in increased expression of PABPC1 mRNA (PMID 36331819)
- [perfluorooctane sulfonic acid co-treated with Cellulose] results in increased expression of PACRG mRNA (PMID 36331819)
- [perfluorooctane sulfonic acid co-treated with Cellulose] results in increased expression of PACSIN2 mRNA (PMID 36331819)
- [perfluorooctane sulfonic acid co-treated with Cellulose] results in increased expression of PAFAH2 mRNA (PMID 36331819)
- [perfluorooctane sulfonic acid co-treated with Cellulose] results in decreased expression of PAICS mRNA (PMID 36331819)
- [perfluorooctane sulfonic acid co-treated with Cellulose] results in increased expression of PAK1 mRNA (PMID 36331819)
- [perfluorooctane sulfonic acid co-treated with Cellulose] results in increased expression of PAK1IP1 mRNA (PMID 36331819)
- [perfluorooctane sulfonic acid co-treated with Cellulose] results in decreased expression of PALD1 mRNA (PMID 36331819)
- [perfluorooctane sulfonic acid co-treated with Cellulose] results in increased expression of PALMD mRNA (PMID 36331819)
- [perfluorooctane sulfonic acid co-treated with Cellulose] results in decreased expression of PANK3 mRNA (PMID 36331819)
- [perfluorooctane sulfonic acid co-treated with Cellulose] results in decreased expression of PAPD5 mRNA (PMID 36331819)
- [perfluorooctane sulfonic acid co-treated with Cellulose] results in increased expression of PAPLN mRNA (PMID 36331819)
- [perfluorooctane sulfonic acid co-treated with Cellulose] results in increased expression of PAPSS2 mRNA (PMID 36331819)
- [perfluorooctane sulfonic acid co-treated with Cellulose] results in decreased expression of PAQR3 mRNA (PMID 36331819)
- [perfluorooctane sulfonic acid co-treated with Cellulose] results in decreased expression of PAQR6 mRNA (PMID 36331819)
- [perfluorooctane sulfonic acid co-treated with Cellulose] results in decreased expression of PAQR7 mRNA (PMID 36331819)
- [perfluorooctane sulfonic acid co-treated with Cellulose] results in decreased expression of PAQR9 mRNA (PMID 36331819)
- [perfluorooctane sulfonic acid co-treated with Cellulose] results in decreased expression of PARG mRNA (PMID 36331819)
- [perfluorooctane sulfonic acid co-treated with Cellulose] results in increased expression of PARK7 mRNA (PMID 36331819)
- [perfluorooctane sulfonic acid co-treated with Cellulose] results in increased expression of PARL mRNA (PMID 36331819)
- [perfluorooctane sulfonic acid co-treated with Cellulose] results in decreased expression of PARP14 mRNA (PMID 36331819)
- [perfluorooctane sulfonic acid co-treated with Cellulose] results in increased expression of PARP4 mRNA (PMID 36331819)
- [perfluorooctane sulfonic acid co-treated with Cellulose] results in decreased expression of PARP6 mRNA (PMID 36331819)
- [perfluorooctane sulfonic acid co-treated with Cellulose] results in decreased expression of PARP9 mRNA (PMID 36331819)
- [perfluorooctane sulfonic acid co-treated with Cellulose] results in increased expression of PARPBP mRNA (PMID 36331819)
- [perfluorooctane sulfonic acid co-treated with Cellulose] results in decreased expression of PARVA mRNA (PMID 36331819)
- [perfluorooctane sulfonic acid co-treated with Cellulose] results in decreased expression of PBRM1 mRNA (PMID 36331819)
- [perfluorooctane sulfonic acid co-treated with Cellulose] results in increased expression of PCBD1 mRNA (PMID 36331819)
- [perfluorooctane sulfonic acid co-treated with Cellulose] results in increased expression of PCBP1 mRNA (PMID 36331819)
- [perfluorooctane sulfonic acid co-treated with Cellulose] results in decreased expression of PCCB mRNA (PMID 36331819)
- [perfluorooctane sulfonic acid co-treated with Cellulose] results in decreased expression of PCDH1 mRNA (PMID 36331819)
- [perfluorooctane sulfonic acid co-treated with Cellulose] results in decreased expression of PCDHB18 mRNA (PMID 36331819)
